Ebstein-Barr virus LMP1 signaling
Organism: Homo sapiens. WikiPathways WP262.
Classified as: Epstein-Barr virus infection pathway; oxidative phosphorylation pathway

Latent membrane protein 1 (LMP1) of the Ebstein-Barr Virus (EBV) elicits its oncogenic effects through the activation of several downstream pathways such as Pi3K/akt, IRF4, and NFkB pathways.

Proteins on this pathway have targeted assays available via the CPTAC Assay Portal

How the pathway is wired (the order is not curated; it follows the arrows of the diagram):
1. TES1 is linked to (TRAF1, NIK (MAP3K14))
2. (TRAF1, NIK (MAP3K14)) -> P (IKK-alpha (CHUK))
3. P (IKK-alpha (CHUK)) -> P (p65 (RELA), p100 (NFKB2))
4. P (p65 (RELA), p100 (NFKB2)) -> (p52 (NFKB2), p65 (RELA))
5. (p52 (NFKB2), p65 (RELA)) -> (p65 (RELA), p50/p52 (NFKB1))
6. (p65 (RELA), p50/p52 (NFKB1)) -> TNF:IL8 (CXCL8):IFNB (IFNB1):CCL5:CCL20 complex
7. (SCF-FBXO11 variant, SCF-FBXO21 variant, SCF-SKP2 variant, SCF-FBXL15 variant, SCF-FBXL5 variant, SCF-KDM2B variant) -> U; U; S36-P; S32-P; U (I-Kappa-B (NFKBIA):p50 (NFKB1):p65 (RELA) complex)
8. U; U; S36-P; S32-P; U (I-Kappa-B (NFKBIA):p50 (NFKB1):p65 (RELA) complex) -> degradation
9. (TRADD, IRAK1) is linked to TES2
10. (TRADD, IRAK1) is linked to P; P (MAP3K3:TRAF6:MAP3K7:TAB1 (MAP3K7) complex)
11. P; P (MAP3K3:TRAF6:MAP3K7:TAB1 (MAP3K7) complex) -> P (IKK-beta (IKBKB):IKK-alpha (CHUK):IKK-gamma (IKBKG):HSP90 (HSP90AA1) complex)
12. P; P (MAP3K3:TRAF6:MAP3K7:TAB1 (MAP3K7) complex) -> JNK (MAPK8)
13. P; P (MAP3K3:TRAF6:MAP3K7:TAB1 (MAP3K7) complex) -> p38 (MAPK1)
14. P (IKK-beta (IKBKB):IKK-alpha (CHUK):IKK-gamma (IKBKG):HSP90 (HSP90AA1) complex) -> S32-P; S36-P (p50 (NFKB1):p65 (RELA):I-Kappa-B (NFKBIA) complex)
15. S32-P; S36-P (p50 (NFKB1):p65 (RELA):I-Kappa-B (NFKBIA) complex) -> U; U; S36-P; S32-P; U (I-Kappa-B (NFKBIA):p50 (NFKB1):p65 (RELA) complex)
16. S32-P; S36-P (p50 (NFKB1):p65 (RELA):I-Kappa-B (NFKBIA) complex) -> (p65 (RELA), p50 (NFKB1))
17. (p65 (RELA), p50 (NFKB1)) -> (p65 (RELA), p50/p52 (NFKB1))
18. JNK (MAPK8) -> (p65 (RELA), p50 (NFKB1))

Members (23): MAP3K3, NFKB2, MAPK8, TNF, RELA, PDLIM7, NFKBIA, CXCL8, TRADD, IFNB1, IKBKB, TRAF6, CHUK, MAP3K7, NFKB1, IRAK1, TRAF1, CCL5, MAP3K14, IKBKG, CCL20, MAPK1, HSP90AA1

Diagram labels: SFC complex
Literature for components:
- CCL20: PMID 18052967, 18089854
References:
- Battaglia F et al. (2008) Hypoxia transcriptionally induces macrophage-inflammatory protein-3alpha/CCL-20 in primary human mononuclear phagocytes through nuclear factor (NF)-kappaB. J Leukoc Biol. PMID 18089854
- Uemura N et al. (2006) TAK1 is a component of the Epstein-Barr virus LMP1 complex and is essential for activation of JNK but not of NF-kappaB. J Biol Chem. PMID 16446357
- Song YJ et al. (2006) IL-1 receptor-associated kinase 1 is critical for latent membrane protein 1-induced p65/RelA serine 536 phosphorylation and NF-kappaB activation. Proc Natl Acad Sci U S A. PMID 16477006
- Lee JS et al. (2008) Expression and regulation of the CC-chemokine ligand 20 during human tuberculosis. Scand J Immunol. PMID 18052967